INO80 (INO80 homolog (S. cerevisiae))
Signalling relations curated in SPIKE. Organism: Homo sapiens.

Member of: INO80 (complex)
Interacts with: RUVBL2 (Y2H) [PMID 17145710]; MCRS1 (Y2H) [PMID 17145710]; INO80E (Y2H) [PMID 17145710]; INO80B (Y2H) [PMID 17145710]; ACTR8 (Y2H) [PMID 17145710]; RUVBL1 (Y2H) [PMID 17145710]